Metabolomics profiling reveals berberine-inhibited inflammatory response in human gingival fibroblasts by regulating the LPS-induced apoptosis signaling pathway
Metabolomics profiling reveals berberine-inhibited inflammatory response in human gingival fibroblasts by regulating the LPS-induced apoptosis signaling pathway. Ying Zhang, et al. Front Pharmacol. 2022;13:940224. PMC9441553, F5

The metabolic network profile. The map was gained by IPA software. (A) The network analysis of different metabolites between the LPS and control groups. (B) The network analysis of different metabolites between the LPS and LPS + Ber groups.

Text mining of the figure suggests these Homo sapiens genes: FAM3A, CP, PSAP, PAFAH2, APP, GALE, CALCA, MARCKS, C1QTNF2, TREH
Text mining of the figure suggests these Mus musculus genes: Fam3a, Cp, Apo, Psap, Pafah2, App, Gale, Calca, Marcks, C1qtnf2, Treh
